Reaction: NAD+ + H2O + 4-Methoxybenzaldehyde <-> NADH + H+ + 4-Methoxybenzoate (SABIO-RK)

Homo sapiens: aldehyde dehydrogenase (NAD+) (EC 1.2.1.3), ALDH2 (P05091). Source: Kinetics and Specificity of Human Liver Aldehyde Dehydrogenases toward Aliphatic, Aromatic, and Fused Polycyclic Aldehydes (PMID 8605195).
  - 4-Methoxybenzaldehyde + NAD+ + H2O => H+ + 4-Methoxybenzoate + NADH; tissue liver; pH 9.5, 25 °C; kcat 2.5 ± 0.3333 s^-1, Km(4-Methoxybenzaldehyde) 1.8e-08 ± 2e-09 M
Rattus norvegicus: aldehyde dehydrogenase (NAD+) (EC 1.2.1.3).
  - 4-Methoxybenzaldehyde + H2O + NAD+ => H+ + NADH + 4-Methoxybenzoate; rate law Michaelis-Menten; pH 9.6, 25 °C; Km(4-Methoxybenzaldehyde) 0.000628 M, Vmax 1.233e-06 mol s^-1 g^-1, concentration(NAD+) 0.001 M
Rattus norvegicus: aldehyde dehydrogenase (NAD+) (EC 1.2.1.3), Aldh1a1 (P51647). Source: Involvement of serine 74 in the enzyme-coenzyme interaction of rat liver mitochondrial aldehyde dehydrogenase (PMID 8043582).
  - NAD+ + 4-Methoxybenzaldehyde + H2O => H+ + NADH + 4-Methoxybenzoate; tissue liver; rate law Michaelis-Menten; recombinant; pH 7.4, 25 °C; Vmax 2.5e-07 mol s^-1 g^-1, Vmax/Km(4-Methoxybenzaldehyde) 2.5 l g^-1 s^-1, Km(4-Methoxybenzaldehyde) 1e-07 M
  - NAD+ + H2O + 4-Methoxybenzaldehyde => H+ + 4-Methoxybenzoate + NADH; tissue liver; Vmax/Km(p-Methoxybenzaldehyde) 0.02167 l g^-1 s^-1, Km(p-Methoxybenzaldehyde) 4e-07 M, Vmax 8.333e-09 mol s^-1 g^-1
Rattus norvegicus: aldehyde dehydrogenase [NAD(P)+] (EC 1.2.1.5).
  - 4-Methoxybenzaldehyde + NAD+ + H2O => 4-Methoxybenzoate + NADH + H+; rate law Michaelis-Menten; pH 9.6, 25 °C; concentration(NAD+) 0.001 M, Vmax 1.698e-05 mol s^-1 g^-1, Km(4-Methoxybenzaldehyde) 1e-05 M